One subsystem of OptFlux repository model iAbaylyiV4, a genome-scale metabolic model of Acinetobacter baylyi ADP1: 3 reactions and 3 genes.
The model file names no subsystems; reactions are grouped by the subsystem or pathway that their identifiers have in BiGG, VMH, KEGG or MetaCyc, so a group may be only a fragment of its pathway.

reaction | equation | compartment | EC | gene rule | PMID
nicotinate-nucleotide pyrophosphorylase (carboxylating) | quinolinate + prpp -> nicotinate nucleotide + pyrophosphate + co2 | cytosol | - | nadC [ACIAD0062] | -
nicotinate-nucleotide adenylyltransferase | nicotinate nucleotide + atp -> pyrophosphate + deamido-nad | cytosol | - | ACIAD_RS11850 [ACIAD2606] | -
nad(+) synthase (glutamine-hydrolysing) | l-glutamine + deamido-nad + h2o + atp <-> amp + l-glutamate + pyrophosphate + nad | cytosol | - | ACIAD_RS13020 [ACIAD2888] | -

Genes: ACIAD_RS13020, nadC, ACIAD_RS11850

Subsystem: NAD de novo biosynthesis II (from tryptophan)